MNXR167253: reaction in the MetaNetX namespace

Reaction: D-ribonate = 2-dehydro-3-deoxy-D-arabinonate + H2O
Mass and charge balanced.

The same reaction in each source database:
- Rhea 37031: D-ribonate = 2-dehydro-3-deoxy-D-arabinonate + H2O
